Class: voltage-gated ion channel

Ligands:
Endogenous: PGE1 (activator, full agonist; pEC50 6.3; human; PMID 21412339)
Endogenous: PGE2 (activator, full agonist; pEC50 6.3; human; PMID 21412339)
Endogenous: progesterone (activator, full agonist, selective; pEC50 8.1; human; PMID 21412339, 21412338)
Endogenous: PGF1α (activator, full agonist; pEC50 6.3; human; PMID 21412339)
Approved drug: mibefradil (channel blocker, inhibition; pIC50 4.4-4.5; human; PMID 21412338)
Cd2+ (channel blocker, antagonist, non-selective; pIC50 3.7; mouse; PMID 16467839)
NNC55-0396 (channel blocker, inhibition; pIC50 5.6; mouse; PMID 21412339)
NNC55-0396 (channel blocker, inhibition, selective; pIC50 5.7; human; PMID 21412339, 21412338)
Ni2+ (channel blocker, antagonist, non-selective; pIC50 3.5; mouse; PMID 16467839)
ruthenium red (channel blocker, antagonist, non-selective; pIC50 5.0; mouse; PMID 16467839)

Target: CatSper4
Family: CatSper and Two-Pore channels (TPC)
Genes: human CATSPER4; mouse Catsper4; rat Catsper4